NR2F1 (nuclear receptor subfamily 2, group F, member 1)
Signalling relations curated in SPIKE. Organism: Homo sapiens.

- Interacts with: GTF2B [PMID 8551580]; HNF4A [PMID 10574924]